NMDA glutamate receptor activity co-activated by glycine and involving GRIN1 and GRIN2C (Human)
Organism: Homo sapiens
Type: Gene Ontology causal activity model
Gene products: GRIN1, GRIN2C

Steps, upstream to downstream:
1. NMDA glutamate receptor activity, enabled by GRIN1 [direct assay: PMID 26875626]
   occurs in: postsynaptic membrane (part of neuron) [GO_REF:0000024]
   part of: monoatomic cation transmembrane transport (part of regulation of synaptic plasticity) [PMID 26875626]
   small-molecule activator (+): glycine
   directly positively regulates (+) step 3 (NMDA selective glutamate receptor complex NMDA glutamate receptor activity) [direct assay: PMID 36309015]
2. NMDA glutamate receptor activity, enabled by GRIN2C [direct assay: PMID 26875626]
   occurs in: postsynaptic membrane (part of neuron) [GO_REF:0000024]
   part of: monoatomic cation transmembrane transport (part of regulation of synaptic plasticity) [PMID 26875626]
   small-molecule activator (+): L-glutamate(1-)
   directly positively regulates (+) step 3 (NMDA selective glutamate receptor complex NMDA glutamate receptor activity) [direct assay: PMID 36309015]
3. NMDA glutamate receptor activity, enabled by NMDA selective glutamate receptor complex (made of GRIN1, GRIN2C) [direct assay: PMID 26875626]
   sodium(1+) + calcium(2+) => sodium(1+) + calcium(2+) [GO_REF:0000024, PMID 26875626]
   occurs in: postsynaptic membrane (part of neuron) [GO_REF:0000024]
   part of: monoatomic cation transmembrane transport (part of regulation of synaptic plasticity) [PMID 26875626]